Organism: Pseudomonas aeruginosa PAO1
Location: Cytoplasmic Membrane
General function: amino acid transport

Protein: hypothetical protein (PA2916)